Relations of Homo sapiens LINC02547 in Comparative Toxicogenomics Database, through Pathway Commons

LINC02547 is affected by S-(1,2-dichlorovinyl)-L-cysteine [PMID 35811015]; aristolochic acid A [PMID 33212167]; lipopolysaccharide [PMID 35811015].